MNXR133613: enoyl-[acyl-carrier-protein] reductase (NADPH, Si-specific)

Reaction: dodecanoyl-CoA + NADP(+) = dodecenoyl-CoA + NADPH
Not balanced or not checked.
Compounds:
- dodecanoyl-CoA (MNXM1092909; chebi:57375), C33H54N7O17P3S, charge -4, SMILES CCCCCCCCCCCC(=O)SCCNC(=O)CCNC(=O)[C@H](O)C(C)(C)COP(=O)([O-])OP(=O)([O-])OC[C@H]1O[C@@H](N2C=NC3=C2N=CN=C3N)[C@H](O)[C@@H]1OP(=O)([O-])[O-]
- NADP(+) (MNXM5; chebi:58349), C21H25N7O17P3, charge -3, SMILES NC(=O)C1=CC=C[N+]([C@@H]2O[C@H](COP(=O)([O-])OP(=O)([O-])OC[C@H]3O[C@@H](N4C=NC5=C4N=CN=C5N)[C@H](OP(=O)([O-])[O-])[C@@H]3O)[C@@H](O)[C@H]2O)=C1
- dodecenoyl-CoA (MNXM51473; chebi:23869), C22H35N7O17P3S*, charge 0, SMILES [*]C(=O)SCCNC(=O)CCNC(=O)[C@H](O)C(C)(C)COP(=O)(O)OP(=O)(O)OC[C@H]1O[C@@H](N2C=NC3=C2N=CN=C3N)[C@H](O)[C@@H]1OP(=O)(O)O
- NADPH (MNXM738702; chebi:57783), C21H26N7O17P3, charge -4, SMILES NC(=O)C1=CN([C@@H]2O[C@H](COP(=O)([O-])OP(=O)([O-])OC[C@H]3O[C@@H](N4C=NC5=C4N=CN=C5N)[C@H](OP(=O)([O-])[O-])[C@@H]3O)[C@@H](O)[C@H]2O)C=CC1
EC numbers: 1.3.1.10 (enoyl-[acyl-carrier-protein] reductase (NADPH, Si-specific)); 1.3.1.39 (enoyl-[acyl-carrier-protein] reductase (NADPH, Re-specific))

The same reaction in each source database:
- SABIO-RK 8000: H+ + NADPH + Dodecenoyl-CoA = NADP+ + Lauroyl-CoA
